Organism: Yersinia pseudotuberculosis serotype O:3 (strain YPIII)

Sub-pathway: betaine aldehyde from choline (cytochrome c reductase route)
Step 1 of 1: Oxygen-dependent choline dehydrogenase, gene betA (YPK_2917), UniProt B1JSR0, EC 1.1.99.1, 1.2.1.8
  choline + A = betaine aldehyde + AH2 [RHEA:17433]
  betaine aldehyde + NAD(+) + H2O = glycine betaine + NADH + 2 H(+) [RHEA:15305]
  Cofactors: FAD
  Function: Involved in the biosynthesis of the osmoprotectant glycine betaine. Catalyzes the oxidation of choline to betaine aldehyde and betaine aldehyde to glycine betaine at the same rate.
  Evidence for the pathway: by sequence model

Sub-pathway: betaine from betaine aldehyde
Step 1 of 1: Betaine aldehyde dehydrogenase, gene betB (YPK_2916), UniProt B1JSQ9, EC 1.2.1.8
  betaine aldehyde + NAD(+) + H2O => glycine betaine + NADH + 2 H(+) [RHEA:15305]
  Cofactors: K(+)
  Evidence for the pathway: by sequence model

Pathway: betaine biosynthesis via choline pathway (amine and polyamine biosynthesis) in Yersinia pseudotuberculosis serotype O:3 (strain YPIII).
